SynGO synapse annotation of Ogt
Organism: Mus musculus
Type: Gene Ontology causal activity model
Rationale: Fig. 2 shows that OGT regulates the synaptic expression of AMPA receptors by immunoblot analysis of total and surface-expressed of AMPA receptor subunits. GluA2 and GluA3 are significantly downregulated in OGT KO animals. Fig. 3 shows that deletion (Immuno-cytochemistry) of OGT leads to fewer surface GluA2 clusters. 15/02/2021 Dnyanada: The surface expression of GluA2 and GluA3 subunit was reduced in mature OGT KO cortical neurons. Figure 4 and 5 demonstrate a reduction in the number of mature spines in OGT KO neurons. However, as the paper does not causally (and chronologically) link these two effects, a separate annotation for the term "regulation of synapse maturation" was made (SynGO ID: 4525).. Experimental description: We developed a mouse model where OGT was deleted genetically from mature brain neurons in vivo... (p. 1685) (cKO: PMID 26989246)
Gene products: Ogt

Annotated activities:
1. activity of Ogt [cell fractionation, cell-based assay, confocal microscopy, immunodetection assay, knockout, over expression analysis, qualitative western immunoblotting: PMID 28143929]
   part of: regulation of neurotransmitter receptor localization to postsynaptic specialization membrane (occurs in glutamatergic synapse (part of cerebral cortex)) [PMID 28143929]
2. activity of Ogt [cell fractionation, cell-based assay, confocal microscopy, immunodetection assay, knockout, over expression analysis, qualitative western immunoblotting: PMID 28143929]
   part of: regulation of neurotransmitter receptor localization to postsynaptic specialization membrane (occurs in glutamatergic synapse (part of hippocampal formation)) [PMID 28143929]